Relations of Homo sapiens MIR548AN in Comparative Toxicogenomics Database, through Pathway Commons

MIR548AN is affected by 4,4'-sulfonyldiphenol [PMID 31601247]; bisphenol A [PMID 31601247]; chromium(6+) [PMID 35101437]; fulvestrant [PMID 31601247]; paraquat [PMID 28619522].